Ganglioside GM1alpha(d18:1(4E))
===============================

SwissLipids class SLM:000758517.
Synonyms: beta-D-galactosyl-(1->3)-[N-acetyl-alpha-neuraminosyl-(2->6)]-N-acetyl-beta-D-galactosaminyl-(1->4)-beta-D-galactosyl-(1->4)-beta-D-glucosyl-(1<->1')-ceramide(d18:1(4E))(1-)
Parent class: beta-D-galactosyl-(1->3)-[N-acetyl-alpha-neuraminosyl-(2->6)]-N-acetyl-beta-D-galactosaminyl-(1->4)-beta-D-galactosyl-(1->4)-beta-D-glucosyl-(11')-ceramide(1-)
Formula: C56H95N3O31R
SMILES: O[C@H]1[C@H]([C@H](O[C@H]([C@@H]1O)O[C@@H]2[C@H](O[C@@H](OC[C@@H]([C@@H](/C=C/CCCCCCCCCCCCC)O)NC(*)=O)[C@@H]([C@H]2O)O)CO)CO)O[C@H]3[C@@H]([C@H]([C@@H](O)[C@H](O3)CO[C@]4(O[C@]([C@@H]([C@H](C4)O)NC(C)=O)([C@@H]([C@H](O)CO)O)[H])C([O-])=O)O[C@H]5[C@@H]([C@@H](O)[C@H]([C@H](O5)CO)O)O)NC(C)=O
ChEBI: CHEBI:142051
Lipid structures in the class: 85